A biochemical reaction

[Equation]
4'-Hydroxyacetophenone + NADPH + H+ + Oxygen <=> 4-Hydroxyphenyl acetate + NADP+ + H2O

[Compounds]
  H2O (C00001, H2O)
  NADPH (C00005, C21H30N7O17P3)
  NADP+ (C00006, C21H29N7O17P3)
  Oxygen (C00007, O2)
  H+ (C00080, H)
  4'-Hydroxyacetophenone (C10700, C8H8O2)
  4-Hydroxyphenyl acetate (C13636, C8H8O3)

[Substrate-product pairs]
  NADPH / NADP+ (RC00001)
  4'-Hydroxyacetophenone / 4-Hydroxyphenyl acetate (RC01644)

[Pathways]
  Bisphenol degradation (map00363)
  Metabolic pathways (map01100)
  Microbial metabolism in diverse environments (map01120)

The reaction described above: (4-hydroxyphenyl)ethan-1-one,NADPH:oxygen oxidoreductase (ester-forming)
KEGG reaction R06892

[Enzymes]
  4-hydroxyacetophenone monooxygenase (EC 1.14.13.84)

[Orthologs]
  4-hydroxyacetophenone monooxygenase (hapE, K14520)

[Cross-references]
  RHEA: 22919
